Nogales2020 - Genome-scale metabolic network of Pseudomonas putida (iJN1462) (BioModels BIOMD0000001093): Aflatoxin biosynthesis
Organism: Pseudomonas putida
1 reaction and 4 genes.
The model assigns no subsystems; reactions are grouped by the KEGG pathway of their KEGG reaction, so a group may be only a fragment of its pathway.

reaction | equation | compartment | EC | gene rule | PMID
Acetyl-CoA carboxylase | Acetyl-CoA + ATP + Bicarbonate → ADP + H+ + Malonyl CoA + Phosphate | cytosol | 6.4.1.2 | accA [PP_1607] and accB [PP_0559] and accC [PP_0558] and accD [PP_1996] | -

Genes: accA, accB, accC, accD